A glycan

Properties
  Composition: (Gal)2 (Glc)1 (GlcA)1 (GlcNAc)1 (*)2

Classification
  O-antigens > Escherichia

The glycan described above: Escherichia coli O83 O-antigen
KEGG glycan G12971
Also called: (Gal)2 (Glc)1 (GlcA)1 (GlcNAc)1 (*)2

Cross-references
  CCSD
  GlyTouCan: G51834NG
  JCGGDB: JCGG-STR027817

References
  Jann B et al. Structure of the O83-specific polysaccharide of Escherichia coli O83:K24:H31. Carbohydr Res 261:215-22 (1994) PMID:7954513
